RHEA:56752: sterol 14alpha-demethylase (ferredoxin)

Enzyme classification: EC 1.14.15.36, sterol 14alpha-demethylase (ferredoxin)
Equation: a 14alpha-methyl steroid + 6 reduced [2Fe-2S]-[ferredoxin] + 3 O2 + 5 H(+) = a Delta(14) steroid + formate + 6 oxidized [2Fe-2S]-[ferredoxin] + 4 H2O
Participants:
- a 14alpha-methyl steroid [14α-methyl steroid]: CHEBI:138029; formula C20H33R, charge 0; SMILES *C1CC[C@@]2(C)C3CCC4CCCCC4(C)C3CCC12C
- 6 x reduced [2Fe-2S]-[ferredoxin]: GENERIC:10001; reactive part [2Fe-2S](1+) (CHEBI:33738)
- 3 x O2 [dioxygen]: CHEBI:15379; formula O2, charge 0; SMILES O=O
- 5 x H(+) [hydron]: CHEBI:15378; formula H, charge 1; SMILES [H+]
- a Delta(14) steroid [Δ14 steroid]: CHEBI:138031; formula C19H29R, charge 0; SMILES *C1CC=C2C3CCC4CCCCC4(C)C3CCC21C
- formate: CHEBI:15740; formula CHO2, charge -1; SMILES O=C[O-]
- 6 x oxidized [2Fe-2S]-[ferredoxin]: GENERIC:10000; reactive part [2Fe-2S](2+) (CHEBI:33737)
- 4 x H2O [water]: CHEBI:15377; formula H2O, charge 0; SMILES O
Reaction SMILES (left to right): *C1CC[C@@]2(C)C3CCC4CCCCC4(C)C3CCC12C.S1[Fe]S[Fe+]1.S1[Fe]S[Fe+]1.S1[Fe]S[Fe+]1.S1[Fe]S[Fe+]1.S1[Fe]S[Fe+]1.S1[Fe]S[Fe+]1.O=O.O=O.O=O.[H+].[H+].[H+].[H+].[H+]>>*C1CC=C2C3CCC4CCCCC4(C)C3CCC21C.[H]C(=O)[O-].S1[Fe+]S[Fe+]1.S1[Fe+]S[Fe+]1.S1[Fe+]S[Fe+]1.S1[Fe+]S[Fe+]1.S1[Fe+]S[Fe+]1.S1[Fe+]S[Fe+]1.[H]O[H].[H]O[H].[H]O[H].[H]O[H]
Status: approved, chemically balanced.
Cross-references: MetaCyc RXN-20136; KEGG R12317
General form of 2 reaction(s):
- obtusifoliol + 6 reduced [2Fe-2S]-[ferredoxin] + 3 O2 + 5 H(+) = 4alpha-methyl-5alpha-ergosta-8,14,24(28)-trien-3beta-ol + formate + 6 oxidized [2Fe-2S]-[ferredoxin] + 4 H2O (RHEA:56756)
- 24,25-dihydrolanosterol + 6 reduced [2Fe-2S]-[ferredoxin] + 3 O2 + 5 H(+) = 4,4-dimethyl-8,14-cholestadien-3beta-ol + formate + 6 oxidized [2Fe-2S]-[ferredoxin] + 4 H2O (RHEA:56760)

Enzymes curated in Swiss-Prot (4 proteins, 4 organisms):
- Mycobacterium tuberculosis (strain ATCC 25618 / H37Rv): cyp51, Sterol 14alpha-demethylase (P9WPP9; experimental; PMID:10430874)
- Mycobacterium bovis (strain ATCC BAA-935 / AF2122/97): cyp51, Sterol 14alpha-demethylase (P0A513; by similarity)
- Mycobacterium tuberculosis (strain CDC 1551 / Oshkosh): cyp51, Sterol 14alpha-demethylase (P9WPP8; by similarity)
- Mycolicibacterium vanbaalenii (strain DSM 7251 / JCM 13017 / BCRC 16820 / KCTC 9966 / NRRL B-24157 / PYR-1) (Mycobacterium vanbaalenii): cyp51, Sterol 14alpha-demethylase (Q5IZM4; by similarity)

Literature: PMID:20333205, PMID:10430874, PMID:12235134, PMID:15383907
